Quercetin
Cricetulus griseus, Comparative Toxicogenomics Database, MeSH D011794

Quercetin results in increased mutagenesis of protein:
- HPRT1 (PMID 8379213)

Quercetin results in increased mutagenesis of gene:
- TK1 (PMID 6828043)

Effects on cell and tissue processes:
- Quercetin results in increased negative regulation of mitotic cell cycle, in CHO Cells (PMID 6828043)
